MNXR202950: reaction in the MetaNetX namespace

Reaction: GDP (MNXM1103285) + an alpha-D-Man-(1->6)-beta-D-Man-(1->4)-beta-D-GlcNAc-(1->4)-alpha-D-GlcNAc-diphospho-di-trans,poly-cis-dolichol (MNXM1560884) = GDP-alpha-D-mannose (MNXM1104188) + a beta-D-Man-(1->4)-beta-D-GlcNAc-(1->4)-alpha-D-GlcNAc-diphospho-di-trans,poly-cis-dolichol (MNXM1560881)
Not balanced or not checked.
Compounds:
- GDP (MNXM1103285; chebi:58189), C10H12N5O11P2, charge -3, SMILES NC1=NC2=C(N=CN2[C@@H]2O[C@H](COP(=O)([O-])OP(=O)([O-])[O-])[C@@H](O)[C@H]2O)C(=O)N1
- an alpha-D-Man-(1->6)-beta-D-Man-(1->4)-beta-D-GlcNAc-(1->4)-alpha-D-GlcNAc-diphospho-di-trans,poly-cis-dolichol (MNXM1560884; rheaP:19514)
- GDP-alpha-D-mannose (MNXM1104188; chebi:57527), C16H23N5O16P2, charge -2, SMILES NC1=NC2=C(N=CN2[C@@H]2O[C@H](COP(=O)([O-])OP(=O)([O-])O[C@H]3O[C@H](CO)[C@@H](O)[C@H](O)[C@@H]3O)[C@@H](O)[C@H]2O)C(=O)N1
- a beta-D-Man-(1->4)-beta-D-GlcNAc-(1->4)-alpha-D-GlcNAc-diphospho-di-trans,poly-cis-dolichol (MNXM1560881; rheaP:19511)

The same reaction in each source database:
- Rhea 79023: a beta-D-Man-(1->4)-beta-D-GlcNAc-(1->4)-alpha-D-GlcNAc-diphospho-di-trans,poly-cis-dolichol + GDP-alpha-D-mannose = an alpha-D-Man-(1->6)-beta-D-Man-(1->4)-beta-D-GlcNAc-(1->4)-alpha-D-GlcNAc-diphospho-di-trans,poly-cis-dolichol + GDP + H(+)
